RXFP2: pathway-derived functional interactions
Reactome functional interaction network. Organism: Homo sapiens.

RXFP2 is acted on by [catalysis, same complex, shared input] GNAS, GNB1, GNG2.
RXFP2 is acted on by [catalysis, shared input] ADORA2B.
RXFP2 is functionally linked, without direction, to [same complex, shared input] INSL3, RLN2.